Causal activity model. Organism: Mus musculus.

1. activity of Adam5 [direct assay: PMID 16407499]
   occurs in: testis [PMID 16407499]
2. activity of Adam18 [direct assay: PMID 16407499]
   occurs in: testis [PMID 16407499]
3. activity of Adam32 [direct assay: PMID 16407499]
   occurs in: testis [PMID 16407499]
4. activity of Adam5 [direct assay: PMID 16407499]
   occurs in: sperm [PMID 16407499]
5. activity of Adam32 [direct assay: PMID 16407499]
   occurs in: sperm [PMID 16407499]
6. activity of Adam5 [direct assay: PMID 16407499]
   occurs in: cell surface [PMID 16407499]
7. activity of Adam32 [direct assay: PMID 16407499]
   occurs in: cell surface [PMID 16407499]
8. activity of Adam2 [mutant phenotype: PMID 16407499]
   is causally upstream of or within gene expression [mutant phenotype: PMID 16407499]
9. activity of Adam3 [mutant phenotype: PMID 16407499]
   is causally upstream of or within gene expression [mutant phenotype: PMID 16407499]
10. activity of Adam7 [direct assay: PMID 16407499]
   occurs in: cell surface [PMID 16407499]
11. activity of Adam7 [direct assay: PMID 16407499]
   occurs in: epididymis [PMID 16407499]
12. activity of Adam2 [direct assay: PMID 16407499]
   occurs in: cell surface [PMID 16407499]
13. activity of Adam3 [direct assay: PMID 16407499]
   occurs in: cell surface [PMID 16407499]

Gene products: Adam18, Adam2, Adam3, Adam32, Adam5, Adam7

Model: Adam32, Adam2, Adam3, Adam5, Adam7 mouse PMID:16407499